Robustness and Plasticity of Metabolic Pathway Flux among Uropathogenic Isolates of Pseudomonas aeruginosa
Robustness and Plasticity of Metabolic Pathway Flux among Uropathogenic Isolates of Pseudomonas aeruginosa . Antje Berger, et al. PLoS One. 2014;9(4):e88368. PMC3977821, F1

Flux is expressed as a molar percentage of the specific glucose uptake rate of 9.5−1 h−1. Open arrows indicate the flux toward biomass. For reversible reactions, the direction of the net flux is indicated by a dashed arrow. The errors given for each flux reflect the corresponding 90% confidence intervals. The full flux data set is presented in Supporting Information. Metabolic and isotopic steady states were ensured by constant stoichiometry, kinetics, and the constant 13C-labeling patterns of recruited metabolites during cultivation (see , ). The abbreviations are as follows: Entner-Doudoroff pathway (EDP), Embden-Meyerhof-Parnas pathway (EMPP), pentose phosphate pathway (PPP), glyoxylate (Gly) shunt, tricarboxylic acid (TCA) cycle, and pyruvate metabolism.
